Fut8 (MGI:MGI:1858901)
Organism: Mus musculus
Type: Gene Ontology causal activity model

Annotated activities:
- Fut8 has alpha-(1->6)-fucosyltransferase activity; input Tgfbr2 [mutant phenotype: PMID 16236725]
- Fut8 has alpha-(1->6)-fucosyltransferase activity; occurs in brain [mutant phenotype: PMID 16236725]
- Fut8 has alpha-(1->6)-fucosyltransferase activity; occurs in lung [mutant phenotype: PMID 16236725]
- Fut8 has alpha-(1->6)-fucosyltransferase activity; occurs in early embryonic cell (metazoa) [mutant phenotype: PMID 17043354]
- Fut8 has alpha-(1->6)-fucosyltransferase activity; occurs in fibroblast [mutant phenotype: PMID 17043354]
- Fut8 has glycosyltransferase activity [sequence alignment: PMID 10902914]
- Fut8 acts causally upstream of or within regulation of gene expression [mutant phenotype: PMID 24619415]
- Fut8 acts causally upstream of or within integrin-mediated signaling pathway (occurs in fibroblast) [mutant phenotype: PMID 17043354]
- Fut8 acts causally upstream of or within regulation of cellular response to oxidative stress [mutant phenotype: PMID 24619415]
- Fut8 acts causally upstream of or within N-glycan processing [mutant phenotype: PMID 24619415]
- Fut8 acts causally upstream of or within integrin-mediated signaling pathway (occurs in early embryonic cell (metazoa)) [mutant phenotype: PMID 17043354]
- Fut8 acts causally upstream of or within receptor metabolic process [mutant phenotype: PMID 16236725]
- Fut8 acts causally upstream of or within respiratory gaseous exchange by respiratory system [mutant phenotype: PMID 16236725]
- Fut8 acts causally upstream of or within cell migration (results in movement of early embryonic cell (metazoa)) [mutant phenotype: PMID 17043354]
- Fut8 acts causally upstream of or within cell migration (results in movement of fibroblast) [mutant phenotype: PMID 17043354]
- Fut8 acts causally upstream of or within transforming growth factor beta receptor signaling pathway [mutant phenotype: PMID 16236725]